Text mining of the figure suggests these Homo sapiens genes: CCL2, CCR2, MTOR, STAT6, STAT3

Caption: Schematic diagram of the CCL2/CCR2 axis and its associated signaling pathways. CCR2, a classic G protein-coupled receptor, activates a variety of downstream signaling pathways upon binding to its ligand CCL2, such as PI3K/Akt, JAK/STAT, and P38/MAPK. Activation of these pathways leads to the regulation of various transcription factors and genes involved in cell survival, proliferation, cytokine production, migration, and apoptosis. This figure was created with biogdp.com
Paper: The role and therapeutic targeting of the CCL2/CCR2 signaling axis in inflammatory and fibrotic diseases. Shan Guo, et al. Front Immunol. 2024;15(NA). PMC11754255, F1
Pathway figure: CCL2/CCR2 axis and its associated signaling pathways
